IFN-induced Guanylate Binding Proteins in Inflammasome Activation and Host Defense
IFN-induced Guanylate Binding Proteins in Inflammasome Activation and Host Defense. Bae-Hoon Kim, et al. Nat Immunol. ;17(5):481-489. PMC4961213, Fig. 3

(Left) Position of individual GBPs or the Gbpchr3−/− deletion encoding 5 clustered family members (GBP1, GBP2, GBP3, GBP5, GBP7) within the canonical NLRP3 and AIM2 inflammasome pathways after type I and II IFN signaling. The other major inflammasome subtypes, NLRP1 and NLRC4-NAIP, are also depicted. (Right) Position of individual GBPs plus unassigned members of the Gbpchr3−/− deletion within the non-canonical caspase-11-dependent inflammasome pathway in response to IFN signaling. GBP2 and GBP3 are arbitrarily placed upstream of GsdmD for pyroptosis because their precise positions are currently unknown.

Text mining of the figure suggests these Homo sapiens genes: GBP2, GBP5, STAT1, STAT2, AIM2, IRF9, IRF1, CASP1, GBP3, GSDMD, IL18, CAP2, CAPS
